Curated chemical-gene interactions, Comparative Toxicogenomics Database
Organism: Canis lupus familiaris

Effects on cell and tissue processes:
- the compound inhibits the reaction [Alprostadil results in increased positive regulation of urine volume], in Kidney (PMID 702355)

Compound: Phenylbutazone (MeSH D010653)
